# D-alanyl-D-alanine carboxypeptidase dacD (dacD, b2010, UniProt P33013); also called DD-carboxypeptidase, DD-peptidase, Penicillin-binding protein 6b, PBP-6b

Organism: Escherichia coli K-12 MG1655
EC: 3.4.16.4
Location: Cell inner membrane; Peripheral membrane protein (Potential).
General function: Involved in carboxypeptidase activity
Specific function: Removes C-terminal D-alanyl residues from sugar-peptide cell wall precursors

## Reactions
Water + three disacharide linked murein units (pentapeptide crosslinked tetrapeptide (A2pm->D-ala) tetrapeptide corsslinked tetrapeptide (A2pm->D-ala)) (middle of chain) => D-Alanine + three disacharide linked murein units (tetrapeptide crosslinked tetrapeptide (A2pm->D-ala) & tetrapeptide corsslinked tetrapeptide (A2pm->D-ala)) (middle of chain)
Water + two disacharide linked murein units, pentapeptide crosslinked tetrapeptide (A2pm->D-ala) (middle of chain) => D-Alanine + two disacharide linked murein units, tetrapeptide corsslinked tetrapeptide (A2pm->D-ala) (middle of chain)
Water + two linked disacharide pentapeptide and tetrapeptide murein units (uncrosslinked, middle of chain) => D-Alanine + two linked disacharide tetrapeptide murein units (uncrosslinked, middle of chain)
Water + two linked disacharide pentapeptide and tripeptide murein units (uncrosslinked, middle of chain) => D-Alanine + two linked disacharide tetrapeptide and tripeptide murein units (uncrosslinked, middle of chain)
Water + two linked disacharide pentapeptide murein units (uncrosslinked, middle of chain) => D-Alanine + two linked disacharide pentapeptide and tetrapeptide murein units (uncrosslinked, middle of chain)

## Metabolites
D-Alanine; Water

## Gene Ontology
Function: carboxypeptidase activity; catalytic activity; exopeptidase activity; hydrolase activity; peptidase activity; peptidase activity, acting on L-amino acid peptides; serine-type carboxypeptidase activity; serine-type D-Ala-D-Ala carboxypeptidase activity
Process: macromolecule metabolic process; metabolic process; protein metabolic process; proteolysis

## References
PMID 8955390, PMID 9278503, PMID 16738553, PMID 9097040